# MCRIP1 (MAPK regulated corepressor interacting protein 1)

Organism: Homo sapiens
Source: PhosphoSitePlus regulatory sites

Modified sites with a known effect (2):
- S21 phosphorylation: KRTSSPRsPPSSSEI | domain FAM195 | function: molecular association, regulation | process: transcription, induced | protein binding: CTBP1 (disrupted) | note: freed CtBP binds to ZEB1, regulates epithelial-mesenchymal transition (EMT). | PMID 25728771
- T30 phosphorylation: PSSSEIFtPAHEENV | domain FAM195 | function: molecular association, regulation | process: transcription, induced | protein binding: CTBP1 (disrupted) | note: freed CtBP binds to ZEB1, regulates epithelial-mesenchymal transition (EMT). | PMID 25728771

UniProt: C9JLW8
